Organism: Homo sapiens
Source: UniProt keyword, keyword

Members (440):
- ADCY3, BBS1, CFAP69, CNGA2, CNGA4, CNGB1, GFY, OBP2A, OBP2B, OMP, OR10A2, OR10A3, OR10A4, OR10A5, OR10A6, OR10A7, OR10AC1, OR10AD1, OR10AG1, OR10C1, OR10D3, OR10D4P, OR10G2, OR10G3, OR10G4, OR10G6, OR10G7, OR10G8, OR10G9, OR10H1, OR10H2, OR10H3, OR10H4, OR10H5, OR10J1, OR10J3, OR10J4, OR10J5, OR10J6P, OR10K1, OR10K2, OR10P1, OR10Q1, OR10R2, OR10S1, OR10T2, OR10V1, OR10W1, OR10X1, OR10Z1
- OR11A1, OR11G2, OR11H1, OR11H12, OR11H2, OR11H4, OR11H6, OR11H7, OR11L1, OR12D1, OR12D2, OR12D3, OR13A1, OR13C2, OR13C3, OR13C4, OR13C5, OR13C6P, OR13C7, OR13C8, OR13C9, OR13D1, OR13F1, OR13G1, OR13H1, OR13J1, OR14A16, OR14A2, OR14C36, OR14I1, OR14J1, OR14K1, OR14L1, OR1A1, OR1A2, OR1B1, OR1C1, OR1D2, OR1D4, OR1D5, OR1E1, OR1E2, OR1E3, OR1F1, OR1F12P, OR1F2P, OR1G1, OR1I1, OR1J1, OR1J2
- OR1J4, OR1K1, OR1L1, OR1L3, OR1L4, OR1L6, OR1L8, OR1M1, OR1N1, OR1N2, OR1P1, OR1Q1, OR1S1, OR1S2, OR2A1, OR2A12, OR2A14, OR2A2, OR2A25, OR2A4, OR2A5, OR2A7, OR2AE1, OR2AG1, OR2AG2, OR2AJ1, OR2AK2, OR2AP1, OR2AT4, OR2B11, OR2B2, OR2B3, OR2B6, OR2B8, OR2C1, OR2C3, OR2D2, OR2D3, OR2F1, OR2F2, OR2G2, OR2G3, OR2G6, OR2H1, OR2H2, OR2I1, OR2J1, OR2J2, OR2J3, OR2K2
- OR2L13, OR2L2, OR2L3, OR2L5, OR2L8, OR2M2, OR2M3, OR2M4, OR2M5, OR2M7, OR2S2, OR2T1, OR2T10, OR2T11, OR2T12, OR2T2, OR2T27, OR2T29, OR2T3, OR2T33, OR2T34, OR2T35, OR2T4, OR2T5, OR2T6, OR2T7, OR2T8, OR2V1, OR2V2, OR2W1, OR2W3, OR2W5P, OR2W6P, OR2Y1, OR2Z1, OR3A1, OR3A2, OR3A3, OR3A4P, OR4A15, OR4A16, OR4A47, OR4A4P, OR4A5, OR4A8, OR4B1, OR4C11, OR4C12, OR4C13, OR4C15
- OR4C16, OR4C3, OR4C45, OR4C46, OR4C5, OR4C6, OR4D1, OR4D10, OR4D11, OR4D2, OR4D5, OR4D6, OR4D9, OR4E1, OR4E2, OR4F15, OR4F17, OR4F21, OR4F3, OR4F4, OR4F5, OR4F6, OR4K1, OR4K13, OR4K14, OR4K15, OR4K17, OR4K2, OR4K3, OR4K5, OR4L1, OR4M1, OR4M2, OR4N2, OR4N4, OR4N4C, OR4N5, OR4P4, OR4Q2, OR4Q3, OR4S1, OR4S2, OR4X1, OR4X2, OR51A2, OR51A4, OR51A7, OR51B2, OR51B4, OR51B5
- OR51B6, OR51C1, OR51D1, OR51E1, OR51E2, OR51F1, OR51F2, OR51G1, OR51G2, OR51H1, OR51I1, OR51I2, OR51J1, OR51L1, OR51M1, OR51Q1, OR51S1, OR51T1, OR51V1, OR52A1, OR52A4P, OR52A5, OR52B2, OR52B4, OR52B6, OR52D1, OR52E1, OR52E2, OR52E4, OR52E5, OR52E6, OR52E8, OR52H1, OR52I1, OR52I2, OR52J3, OR52K1, OR52K2, OR52L1, OR52L2P, OR52M1, OR52N1, OR52N2, OR52N4, OR52N5, OR52P1, OR52R1, OR52W1, OR52Z1P, OR56A1
- OR56A3, OR56A4, OR56A5, OR56B1, OR56B2, OR56B4, OR5A1, OR5A2, OR5AC1, OR5AC2, OR5AK2, OR5AK3P, OR5AL1, OR5AN1, OR5AP2, OR5AR1, OR5AS1, OR5AU1, OR5B12, OR5B17, OR5B2, OR5B21, OR5B3, OR5BS1, OR5C1, OR5D13, OR5D14, OR5D16, OR5D18, OR5F1, OR5H1, OR5H14, OR5H15, OR5H2, OR5H6, OR5H8, OR5I1, OR5J2, OR5K1, OR5K2, OR5K3, OR5K4, OR5L1, OR5L2, OR5M1, OR5M10, OR5M11, OR5M3, OR5M8, OR5M9
- OR5P2, OR5P3, OR5T1, OR5T2, OR5T3, OR5V1, OR5W2, OR6A2, OR6B1, OR6B2, OR6B3, OR6C1, OR6C2, OR6C3, OR6C4, OR6C6, OR6C65, OR6C68, OR6C70, OR6C74, OR6C75, OR6C76, OR6F1, OR6J1, OR6K2, OR6K3, OR6K6, OR6M1, OR6N1, OR6N2, OR6P1, OR6Q1, OR6S1, OR6T1, OR6V1, OR6X1, OR6Y1, OR7A10, OR7A17, OR7A2P, OR7A5, OR7C1, OR7C2, OR7D2, OR7D4, OR7E24, OR7G1, OR7G2, OR7G3, OR8A1
- OR8B12, OR8B2, OR8B3, OR8B4, OR8B8, OR8D1, OR8D2, OR8D4, OR8G1, OR8G2P, OR8G3, OR8G5, OR8H1, OR8H2, OR8H3, OR8I2, OR8J1, OR8J2, OR8J3, OR8K1, OR8K3, OR8K5, OR8S1, OR8U1, OR8U3, OR8U8, OR8U9, OR9A1P, OR9A2, OR9A4, OR9G1, OR9G4, OR9G9, OR9H1, OR9I1, OR9K2, OR9Q1, OR9Q2, SLC24A4, UGT2A1

Category: Olfaction